# FK506-binding protein 3
KEGG ortholog K09570
Symbol: FKBP3
EC: 5.2.1.8

## Genes in model organisms
  Homo sapiens (human): FKBP3
  Mus musculus (house mouse): Fkbp3
  Rattus norvegicus (rat): Fkbp3
